 Berzins2022 - Crypthecodinium cohnii: ethanol uptake for production of DHA precursor acetyl-CoA (BioModels MODEL2112290001)

This model is a supplementary material of publication “Kinetic and stoichiometric modeling-based analysis of do-cosahexaenoic acid (DHA) production potential by C.cohnii from glycerol, glucose and ethanol” by Kristaps Berzins, Reinis Muiznieks, Matiss R. Baumanis, Inese Strazdina, Karlis Shvirksts, Santa Prikule, Vytautas Galvanauskas, Daniel Pleissner, Agris Pentjuss, Mara Grube, Uldis Kalnenieks and Egils Stalidzans
This is a kinetic model of Crypthecodinium cohnii central carbon metabolism during fatty acid synthesis. The model is aimed at cytosolic acetyl coenzyme-A production, which is the precursor of fatty acids.
The model contains 35 reactions and 36 species split into three compartments – extracellular, cytosol and mitochondria. It was assumed that dry weight accounts for 33% of wet weight and that 1ml = 1g. The mitochondria volume is 1% of cytosol volume. The model was designed for ethanol as a single substrate. For use of glucose and glycerol as substrates, see MODEL2112280001.
The model is preset for steady state calculation using ethanol.
The model contains 31 global quantities which were used to optimize the model during parameter estimation. These global quantities include amino acid concentrations for each enzyme, the total amino acid concentration used in enzymes, the sum transport reaction variable parameters and the total concentration of species.
All enzymatic reactions contain a parameter k, which can be used for change of enzyme expression levels in case of optimization of product flux or yield. Currently all the parameters k are set for 1, which corresponds to wild-type.
The model was made for steady-state. For ethanol as a substrate a steady-state resolution of 0.1 can be used.

Compartments: extracellular (size 1); cytosol (size 1); mitochondria (size 0.01)

Species
- glucose[ex] [extracellular]: symbol glucose_ex; initial 0; fixed
- glucose-6-phosphate[c] [cytosol]: symbol glucose_6_phosphate_c; initial 9.40136e-05
- fructose-6-phosphate[c] [cytosol]: symbol fructose_6_phosphate_c; initial 4.74226e-05
- dihydroxyacetone-phosphate[c] [cytosol]: symbol dihydroxyacetone_phosphate_c; initial 0.166592
- fructose-1,6-biphosphate[c] [cytosol]: symbol fructose_1_6_biphosphate_c; initial 0.0147726
- glyceraldehyde-3-phosphate[c] [cytosol]: symbol glyceraldehyde_3_phosphate_c; initial 0.00798307
- 1,3-bisphosphoglyceratec[c] [cytosol]: symbol _1_3_bisphosphoglyceratec_c; initial 4.03102e-05
- 2-phosphoglycerate[c] [cytosol]: symbol _2_phosphoglycerate_c; initial 2.57814e-05
- 3-phosphoglycerate[c] [cytosol]: symbol _3_phosphoglycerate_c; initial 0.073258
- phosphoenolpyruvate[c] [cytosol]: symbol phosphoenolpyruvate_c; initial 2.07863e-05
- pyruvate[c] [cytosol]: symbol pyruvate_c; initial 0.00544078
- acetyl-CoA[c] [cytosol]: symbol acetyl_CoA_c; initial 1; fixed
- acetaldehyde[c] [cytosol]: symbol acetaldehyde_c; initial 0.00342114
- ethanol[ex] [extracellular]: symbol ethanol_ex; initial 32; fixed
- ethanol[c] [cytosol]: symbol ethanol_c; initial 31.1954
- glycerol[ex] [extracellular]: symbol glycerol_ex; initial 0; fixed
- glycerol[c] [cytosol]: symbol glycerol_c; initial 0.00339363
- glycerol-3-phosphate[c] [cytosol]: symbol glycerol_3_phosphate_c; initial 2.81619
- citrate[c] [cytosol]: symbol citrate_c; initial 5.22277; KEGG C00158; CHEBI:30769
- acetyl-CoA[m] [mitochondria]: symbol acetyl_CoA_m; initial 0.000115748
- citrate[m] [mitochondria]: symbol citrate_m; initial 0.0151116
- coa[m] [mitochondria]: symbol coa_m; initial 0.01; fixed
- oxaloacetate[m] [mitochondria]: symbol oxaloacetate_m; initial 0.164857
- isoCitrate[m] [mitochondria]: symbol isoCitrate_m; initial 0.000727041
- fumarate[m] [mitochondria]: symbol fumarate_m; initial 33.1965
- malate[m] [mitochondria]: symbol malate_m; initial 10.6097
- alpha-ketoglutarate[m] [mitochondria]: symbol alpha_ketoglutarate_m; initial 0.0306754
- succinyl-CoA[m] [mitochondria]: symbol succinyl_CoA_m; initial 0.00119589
- succinate[m] [mitochondria]: symbol succinate_m; initial 1.8645
- pyruvate[m] [mitochondria]: symbol pyruvate_m; initial 2.09677
- oxaloacetate[c] [cytosol]: symbol oxaloacetate_c; initial 0.0769546
- malate[c] [cytosol]: symbol malate_c; initial 4.94965
- starch[c] [cytosol]: symbol starch_c; initial 1; fixed
- glucose[c] [cytosol]: symbol glucose_c; initial 1.10604e-07
- acetaldehyde[m] [mitochondria]: symbol acetaldehyde_m; initial 0.00145681
- acetate[m] [mitochondria]: symbol acetate_m; initial 0.00510767

Reactions
1. 01. Glucose transport: glucose[ex] [extracellular] <=> glucose[c] [cytosol]
   rate = function_for_glucose_transport(_01__Glucose_transport_VmGLT, KmGLTGLCo, glucose_ex, glucose_c, KeqGLT, KmGLTGLCi)
   with KmGLTGLCo = 1.1918, KeqGLT = 1, KmGLTGLCi = 1.1918
2. 02. EC 2.7.1.1 HK: glucose[c] [cytosol] <=> glucose-6-phosphate[c] [cytosol]
   rate = cytosol * Uni_Uni_ar_k(_02__EC_2_7_1_1_HK_k, _02__EC_2_7_1_1_HK_Vf, glucose_c, glucose_6_phosphate_c, Keq, Kms, Kmp)
   with Keq = 850, Kms = 0.0106, Kmp = 30
3. 03. EC 5.3.1.9 PGI: glucose-6-phosphate[c] [cytosol] <=> fructose-6-phosphate[c] [cytosol]
   rate = cytosol * Uni_Uni_ar_k(_03__EC_5_3_1_9_PGI_k, _03__EC_5_3_1_9_PGI_Vf, glucose_6_phosphate_c, fructose_6_phosphate_c, Keq, Kms, Kmp)
   with Keq = 0.5, Kms = 0.084, Kmp = 0.23
4. 04. EC 2.7.1.11 PFK: fructose-6-phosphate[c] [cytosol] <=> fructose-1,6-biphosphate[c] [cytosol]
   rate = cytosol * Uni_Uni_ar_k(_04__EC_2_7_1_11_PFK_k, _04__EC_2_7_1_11_PFK_Vf, fructose_6_phosphate_c, fructose_1_6_biphosphate_c, Keq, Kms, Kmp)
   with Keq = 310, Kms = 0.016, Kmp = 7.6
5. 05. EC 4.1.2.13 ALD: fructose-1,6-biphosphate[c] [cytosol] <=> dihydroxyacetone-phosphate[c] [cytosol] + glyceraldehyde-3-phosphate[c] [cytosol]
   rate = cytosol * Function_for_aldolase(_05__EC_4_1_2_13_ALD_Vf, fructose_1_6_biphosphate_c, Kf16bp, dihydroxyacetone_phosphate_c, glyceraldehyde_3_phosphate_c, Keq, Kdhap, Kgap, _05__EC_4_1_2_13_ALD_k)
   with Kf16bp = 0.025, Keq = 0.09, Kdhap = 0.11, Kgap = 0.05
6. 07. EC 1.2.1.12 Gra3PDH: glyceraldehyde-3-phosphate[c] [cytosol] <=> 1,3-bisphosphoglyceratec[c] [cytosol]
   rate = cytosol * Uni_Uni_ar_k(_07__EC_1_2_1_12_Gra3PDH_k, _07__EC_1_2_1_12_Gra3PDH_Vf, glyceraldehyde_3_phosphate_c, _1_3_bisphosphoglyceratec_c, Keq, Kms, Kmp)
   with Keq = 0.046, Kms = 0.89, Kmp = 0.012
7. 09. EC 5.4.2.12 PGM: 3-phosphoglycerate[c] [cytosol] <=> 2-phosphoglycerate[c] [cytosol]
   rate = cytosol * Uni_Uni_ar_k(_09__EC_5_4_2_12_PGM_k, _09__EC_5_4_2_12_PGM_Vf, _3_phosphoglycerate_c, _2_phosphoglycerate_c, Keq, Kms, Kmp)
   with Keq = 11.4, Kms = 0.27, Kmp = 0.11
8. 08. EC 2.7.2.3 PGK: 1,3-bisphosphoglyceratec[c] [cytosol] <=> 3-phosphoglycerate[c] [cytosol]
   rate = cytosol * Uni_Uni_ar_k(_08__EC_2_7_2_3_PGK_k, _08__EC_2_7_2_3_PGK_Vf, _1_3_bisphosphoglyceratec_c, _3_phosphoglycerate_c, Keq, Kms, Kmp)
   with Keq = 2000, Kms = 0.005, Kmp = 0.18
9. 10. EC 4.2.1.11 ENO: 2-phosphoglycerate[c] [cytosol] <=> phosphoenolpyruvate[c] [cytosol]
   rate = cytosol * Uni_Uni_ar_k(_10__EC_4_2_1_11_ENO_k, _10__EC_4_2_1_11_ENO_Vf, _2_phosphoglycerate_c, phosphoenolpyruvate_c, Keq, Kms, Kmp)
   with Keq = 5, Kms = 0.043, Kmp = 0.244
10. 11. EC 2.7.1.40 PYK: phosphoenolpyruvate[c] [cytosol] <=> pyruvate[c] [cytosol]
   rate = cytosol * Uni_Uni_ar_k(_11__EC_2_7_1_40_PYK_k, _11__EC_2_7_1_40_PYK_Vf, phosphoenolpyruvate_c, pyruvate_c, Keq, Kms, Kmp)
   with Keq = 6450, Kms = 0.14, Kmp = 21
11. 06. EC 5.3.1.1 TPI: dihydroxyacetone-phosphate[c] [cytosol] <=> glyceraldehyde-3-phosphate[c] [cytosol]
   rate = cytosol * Uni_Uni_ar_k(_06__EC_5_3_1_1_TPI_k, _06__EC_5_3_1_1_TPI_Vf, dihydroxyacetone_phosphate_c, glyceraldehyde_3_phosphate_c, Keq, Kms, Kmp)
   with Keq = 0.048, Kms = 0.9, Kmp = 0.25
12. 22. EC 1.2.1.104 PDH: pyruvate[m] [mitochondria] => acetyl-CoA[m] [mitochondria]
   modifier: acetyl-CoA[m] [mitochondria]
   rate = mitochondria * Rate_Law_for_22__EC_1_2_1_104_PDH(_22__EC_1_2_1_104_PDH_V, pyruvate_m, Km, acetyl_CoA_m, Ki, k)
   with Km = 0.073, Ki = 0.015, k = 1
13. 17. EC 1.1.1.2 ADH: ethanol[c] [cytosol] <=> acetaldehyde[c] [cytosol]
   rate = cytosol * Uni_Uni_ar_k(_17__EC_1_1_1_2_ADH_k, _17__EC_1_1_1_2_ADH_Vf, ethanol_c, acetaldehyde_c, Keq, Kms, Kmp)
   with Keq = 0.00011, Kms = 0.5, Kmp = 2.33
14. 19. EC 1.2.1.5 ALDH: acetaldehyde[m] [mitochondria] <=> acetate[m] [mitochondria]
   rate = mitochondria * Uni_Uni_ar_k(_19__EC_1_2_1_5_ALDH_k, _19__EC_1_2_1_5_ALDH_Vf, acetaldehyde_m, acetate_m, Keq, Kms, Kmp)
   with Keq = 1.57356e+11, Kms = 0.024, Kmp = 0.04
15. 16. Ethanol transport: ethanol[ex] [extracellular] <=> ethanol[c] [cytosol]
   rate = Passive_defusion(V, ethanol_ex, ethanol_c)
   with V = 9.67177
16. 13. Glycerol transport: glycerol[ex] [extracellular] <=> glycerol[c] [cytosol]
   rate = Uni_Uni_ar_k(k, _13__Glycerol_transport_Vf, glycerol_ex, glycerol_c, Keq, Kms, Kmp)
   with k = 1, Keq = 12, Kms = 2, Kmp = 2
17. 14. EC 2.7.1.30 GK: glycerol[c] [cytosol] <=> glycerol-3-phosphate[c] [cytosol]
   rate = cytosol * Uni_Uni_ar_k(_14__EC_2_7_1_30_GK_k, _14__EC_2_7_1_30_GK_Vf, glycerol_c, glycerol_3_phosphate_c, Keq, Kms, Kmp)
   with Keq = 830, Kms = 0.169, Kmp = 12.56
18. 15. EC 1.1.5.3 GPD: glycerol-3-phosphate[c] [cytosol] <=> dihydroxyacetone-phosphate[c] [cytosol]
   rate = cytosol * Uni_Uni_ar_k(_15__EC_1_1_5_3_GPD_k, _15__EC_1_1_5_3_GPD_Vf, glycerol_3_phosphate_c, dihydroxyacetone_phosphate_c, Keq, Kms, Kmp)
   with Keq = 0.06, Kms = 0.1, Kmp = 0.006
19. 25. EC 4.2.1.3 ACO: citrate[m] [mitochondria] <=> isoCitrate[m] [mitochondria]
   rate = mitochondria * Function_for_ACN(Kcit_acn, Kicit_acn, Vf_acn, Vr_acn, citrate_m, isoCitrate_m, _25__EC_4_2_1_3_ACO_Vm, _25__EC_4_2_1_3_ACO_k)
   with Kcit_acn = 1.7, Kicit_acn = 3.33, Vf_acn = 91.2, Vr_acn = 0.912
   KEGG R01324
20. 26. EC 1.1.1.41 IDE: isoCitrate[m] [mitochondria] <=> alpha-ketoglutarate[m] [mitochondria]
   rate = mitochondria * Function_for_ICD(Kakg_icd, Kicit_icd, Vf_icd, Vr_icd, alpha_ketoglutarate_m, isoCitrate_m, _26__EC_1_1_1_41_IDE_Vm, _26__EC_1_1_1_41_IDE_k)
   with Kakg_icd = 0.13, Kicit_icd = 0.008, Vf_icd = 14.72, Vr_icd = 0.1472
   KEGG R00709
21. 27. EC 1.2.4.2 OGDH: alpha-ketoglutarate[m] [mitochondria] <=> succinyl-CoA[m] [mitochondria]
   rate = mitochondria * Function_for_KDH(Kakg_kdh, Ksca_kdh, Vf_kdh, Vr_kdh, alpha_ketoglutarate_m, succinyl_CoA_m, _27__EC_1_2_4_2_OGDH_Vm, _27__EC_1_2_4_2_OGDH_k)
   with Kakg_kdh = 0.1, Ksca_kdh = 1, Vf_kdh = 35.84, Vr_kdh = 0.3584
   KEGG R08549
22. 28. EC 6.2.1.5 SS: succinyl-CoA[m] [mitochondria] <=> succinate[m] [mitochondria]
   rate = mitochondria * Function_for_ScAS(Ksca_scas, Ksuc_scas, Vf_scas, Vr_scas, succinyl_CoA_m, succinate_m, _28__EC_6_2_1_5_SS_Vm, k)
   with Ksca_scas = 0.02, Ksuc_scas = 5, Vf_scas = 3.5, Vr_scas = 0.0035, k = 1
   KEGG R00407
23. 24. EC 2.3.3.1 CS: acetyl-CoA[m] [mitochondria] + oxaloacetate[m] [mitochondria] <=> coa[m] [mitochondria] + citrate[m] [mitochondria]
   rate = mitochondria * Function_for_CS(Kaca_cs, Kcit_cs, Kcoa_cs, Koaa_cs, Vf_cs, Vr_cs, acetyl_CoA_m, coa_m, citrate_m, oxaloacetate_m, _24__EC_2_3_3_1_CS_Vm, _24__EC_2_3_3_1_CS_k)
   with Kaca_cs = 0.03, Kcit_cs = 0.7, Kcoa_cs = 0.3, Koaa_cs = 0.07, Vf_cs = 91.2, Vr_cs = 0.912
   KEGG R00351
24. 29. EC 1.3.5.1 SDE: succinate[m] [mitochondria] <=> fumarate[m] [mitochondria]
   rate = mitochondria * Function_for_SDH(Kfa_sdh, Ksuc_sdh, Vf_sdh, Vr_sdh, fumarate_m, succinate_m, _29__EC_1_3_5_1_SDE_Vm, _29__EC_1_3_5_1_SDE_k)
   with Kfa_sdh = 0.4, Ksuc_sdh = 0.02, Vf_sdh = 7.38, Vr_sdh = 7.31
   KEGG R00402
25. 30. EC 4.2.1.2 FUH: fumarate[m] [mitochondria] <=> malate[m] [mitochondria]
   rate = mitochondria * Function_for_FUM(Kfa_fum, Kmal_fum, Vf_fum, Vr_fum, fumarate_m, malate_m, _30__EC_4_2_1_2_FUH_Vm, _30__EC_4_2_1_2_FUH_k)
   with Kfa_fum = 0.15, Kmal_fum = 0.04, Vf_fum = 44.64, Vr_fum = 37.2
   KEGG R01082
26. 31. EC 1.1.1.37  MDE: malate[m] [mitochondria] <=> oxaloacetate[m] [mitochondria]
   rate = mitochondria * Function_for_MDH(Kmal_mdh, Koaa_mdh, Vf_mdh, Vr_mdh, malate_m, oxaloacetate_m, Vm, _31__EC_1_1_1_37__MDE_k)
   with Kmal_mdh = 2.6, Koaa_mdh = 0.04, Vf_mdh = 356.64, Vr_mdh = 353.11, Vm = 546867
   KEGG R00342
27. 21. Pyruvate transport: pyruvate[c] [cytosol] => pyruvate[m] [mitochondria]
   rate = Transport_Michaelis_Menten(k, _21__Pyruvate_transport_V, pyruvate_c, Km)
   with k = 1, Km = 0.15
28. 23. EC 6.4.1.1 PYC: pyruvate[m] [mitochondria] <=> oxaloacetate[m] [mitochondria]
   rate = mitochondria * Uni_Uni_ar_k(_23__EC_6_4_1_1_PYC_k, _23__EC_6_4_1_1_PYC_Vf, pyruvate_m, oxaloacetate_m, Keq, Kms, Kmp)
   with Keq = 5.99, Kms = 0.15, Kmp = 0.019
29. 32. Citrate transport: citrate[m] [mitochondria] => citrate[c] [cytosol]
   rate = Transport_Michaelis_Menten(k, _32__Citrate_transport_V, citrate_m, Km)
   with k = 1, Km = 0.62
30. 33. EC 2.3.3.8 ACL: citrate[c] [cytosol] <=> acetyl-CoA[c] [cytosol] + oxaloacetate[c] [cytosol]
   rate = cytosol * Uni_Bi_generalised_Hill_s_equation(_33__EC_2_3_3_8_ACL_Vf, citrate_c, Ks, acetyl_CoA_c, oxaloacetate_c, Keq, Kp2, Kp1, _33__EC_2_3_3_8_ACL_k)
   with Ks = 0.588, Keq = 1.5, Kp2 = 0.177, Kp1 = 0.0098
31. 34. EC 1.1.1.37 MDE cytosol: malate[c] [cytosol] <=> oxaloacetate[c] [cytosol]
   rate = cytosol * Function_for_MDH(Kmal_mdh, Koaa_mdh, Vf_mdh, Vr_mdh, malate_c, oxaloacetate_c, _34__EC_1_1_1_37_MDE_cytosol_Vm, _34__EC_1_1_1_37_MDE_cytosol_k)
   with Kmal_mdh = 2.6, Koaa_mdh = 0.04, Vf_mdh = 356.64, Vr_mdh = 353.11
32. 35. EC 1.1.1.40 ME: malate[c] [cytosol] <=> pyruvate[c] [cytosol]
   rate = cytosol * Uni_Uni_ar_k(_35__EC_1_1_1_40_ME_k, _35__EC_1_1_1_40_ME_Vf, malate_c, pyruvate_c, Keq, Kms, Kmp)
   with Keq = 0.0011, Kms = 0.59, Kmp = 15.03
33. 12. Starch synthesis: glucose-6-phosphate[c] [cytosol] => starch[c] [cytosol]
   rate = cytosol * k1 * glucose_6_phosphate_c
   with k1 = 457.292
34. 18. Acetladehyde transport: acetaldehyde[c] [cytosol] <=> acetaldehyde[m] [mitochondria]
   rate = Passive_defusion(_18__Acetladehyde_transport_V, acetaldehyde_c, acetaldehyde_m)
35. 20. EC 6.2.1.1 AcA LIG: acetate[m] [mitochondria] <=> acetyl-CoA[m] [mitochondria]
   rate = mitochondria * Uni_Uni_ar_k(_20__EC_6_2_1_1_AcA_LIG_k, _20__EC_6_2_1_1_AcA_LIG_Vf, acetate_m, acetyl_CoA_m, Keq, Kms, Kmp)
   with Keq = 6.08, Kms = 0.28, Kmp = 1.8

Rules and equations
- aa07Gra3PDH = _07__EC_1_2_1_12_Gra3PDH_k * _07__EC_1_2_1_12_Gra3PDH_Vf * 60 / 70 * 332
- aa08PGK = _08__EC_2_7_2_3_PGK_k * _08__EC_2_7_2_3_PGK_Vf * 60 / 300 * 416
- aa09PGM = _09__EC_5_4_2_12_PGM_k * _09__EC_5_4_2_12_PGM_Vf * 60 / 102 * 511
- aa10ENO = _10__EC_4_2_1_11_ENO_k * _10__EC_4_2_1_11_ENO_Vf * 60 / 78 * 437
- aa11PYK = _11__EC_2_7_1_40_PYK_k * _11__EC_2_7_1_40_PYK_Vf * 60 / 226 * 500
- aa22PDH = _22__EC_1_2_1_104_PDH_V * 60 / 68 * 1401
- aa03PGI = _03__EC_5_3_1_9_PGI_k * _03__EC_5_3_1_9_PGI_Vf * 60 / 150 * 554
- aa02HK = _02__EC_2_7_1_1_HK_k * _02__EC_2_7_1_1_HK_Vf * 60 / 38 * 485
- aa04PFK = _04__EC_2_7_1_11_PFK_k * _04__EC_2_7_1_11_PFK_Vf * 60 / 111 * 987
- aa06TPI = _06__EC_5_3_1_1_TPI_k * _06__EC_5_3_1_1_TPI_Vf * 60 / 860 * 248
- aa31MDE = _31__EC_1_1_1_37__MDE_k * _34__EC_1_1_1_37_MDE_cytosol_Vm * 60 / 621 * 334
- aa14GK = _14__EC_2_7_1_30_GK_k * _14__EC_2_7_1_30_GK_Vf * 60 / 4900 * 501
- aa25ACO = _25__EC_4_2_1_3_ACO_k * _25__EC_4_2_1_3_ACO_Vm * 60 / 5.3 * 778
- aa35ME = _35__EC_1_1_1_40_ME_k * _35__EC_1_1_1_40_ME_Vf * 60 / 770 * 623
- aa17ADH = _17__EC_1_1_1_2_ADH_k * _17__EC_1_1_1_2_ADH_Vf * 60 / 27.35 * 360
- aa05ALD = _05__EC_4_1_2_13_ALD_k * _05__EC_4_1_2_13_ALD_Vf * 60 / 10.5 * 359
- scsum = _1_3_bisphosphoglyceratec_c + _3_phosphoglycerate_c + acetaldehyde_c + acetyl_CoA_m + alpha_ketoglutarate_m + citrate_c + citrate_m + dihydroxyacetone_phosphate_c + ethanol_c + fructose_1_6_biphosphate_c + fructose_6_phosphate_c + acetaldehyde_m + acetate_m + _2_phosphoglycerate_c + fumarate_m + glyceraldehyde_3_phosphate_c + glycerol_c + glycerol_3_phosphate_c + glucose_6_phosphate_c + isoCitrate_m + malate_c + malate_m + oxaloacetate_c + oxaloacetate_m + phosphoenolpyruvate_c + pyruvate_c + pyruvate_m + succinate_m + succinyl_CoA_m + glucose_c
- aa27OGDH = _27__EC_1_2_4_2_OGDH_k * _27__EC_1_2_4_2_OGDH_Vm * 60 / 30 * 1014
- aa23PYC = _23__EC_6_4_1_1_PYC_k * _23__EC_6_4_1_1_PYC_Vf * 60 / 7.33 * 1178
- aa20AcA_LIG = _20__EC_6_2_1_1_AcA_LIG_k * _20__EC_6_2_1_1_AcA_LIG_Vf * 60 / 33.5 * 539
- aa24CS = _24__EC_2_3_3_1_CS_k * _24__EC_2_3_3_1_CS_Vm * 60 / 260 * 479
- aa26IDE = _26__EC_1_1_1_41_IDE_k * _26__EC_1_1_1_41_IDE_Vm * 60 / 30 * 729
- aa34MDEcytosol = _34__EC_1_1_1_37_MDE_cytosol_k * _34__EC_1_1_1_37_MDE_cytosol_Vm * 60 / 621 * 377
- aa29SDE = _29__EC_1_3_5_1_SDE_k * _29__EC_1_3_5_1_SDE_Vm * 60 / 217 * 640
- aa28SS = _24__EC_2_3_3_1_CS_k * _28__EC_6_2_1_5_SS_Vm * 60 / 201 * 329
- aa19ALDH = _19__EC_1_2_1_5_ALDH_k * _19__EC_1_2_1_5_ALDH_Vf * 60 / 1.11 * 519
- aa15GPD = _15__EC_1_1_5_3_GPD_k * _15__EC_1_1_5_3_GPD_Vf * 60 / 33.3 * 501
- transport_vm = _18__Acetladehyde_transport_V + _01__Glucose_transport_VmGLT + _21__Pyruvate_transport_V + _13__Glycerol_transport_Vf + _32__Citrate_transport_V
- aa33ACL = _33__EC_2_3_3_8_ACL_k * _33__EC_2_3_3_8_ACL_Vf * 60 * 1101 / 2.4
- aa30FUH = _30__EC_4_2_1_2_FUH_k * _30__EC_4_2_1_2_FUH_Vm * 60 / 1149 * 488
- aasum = ModelValue_1 + ModelValue_0 + ModelValue_2 + ModelValue_10 + ModelValue_3 + ModelValue_4 + ModelValue_5 + ModelValue_6 + ModelValue_7 + ModelValue_8 + ModelValue_9 + ModelValue_11 + ModelValue_12 + ModelValue_13 + ModelValue_14 + ModelValue_15 + ModelValue_16 + ModelValue_17 + ModelValue_18 + ModelValue_19 + ModelValue_20 + ModelValue_22 + ModelValue_21 + ModelValue_28 + ModelValue_29 + ModelValue_25 + ModelValue_27 + ModelValue_26

Functions
- Uni_Uni_ar_k(k, Vf, substrate, product, Keq, Kms, Kmp) = k * Vf * (substrate - product / Keq) / (substrate + Kms * (1 + product / Kmp))
- Function_for_CS(Kaca_cs, Kcit_cs, Kcoa_cs, Koaa_cs, Vf_cs, Vr_cs, aca, cit, coa, oaa, Vm, k) = k * Vm * (Vf_cs * aca / Kaca_cs * oaa / Koaa_cs - Vr_cs * coa / Kcoa_cs * cit / Kcit_cs) / ((1 + aca / Kaca_cs + coa / Kcoa_cs) * (1 + oaa / Koaa_cs + cit / Kcit_cs))
- Function_for_KDH(Kakg_kdh, Ksca_kdh, Vf_kdh, Vr_kdh, akg, sca, Vm, k) = k * Vm * (Vf_kdh * akg / Kakg_kdh - Vr_kdh * sca / Ksca_kdh) / (1 + akg / Kakg_kdh + sca / Ksca_kdh)
- Function_for_ScAS(Ksca_scas, Ksuc_scas, Vf_scas, Vr_scas, sca, suc, Vm, k) = k * Vm * (Vf_scas * sca / Ksca_scas - Vr_scas * suc / Ksuc_scas) / (1 + sca / Ksca_scas + suc / Ksuc_scas)
- Function_for_SDH(Kfa_sdh, Ksuc_sdh, Vf_sdh, Vr_sdh, fa, suc, Vm, k) = k * Vm * (Vf_sdh * suc / Ksuc_sdh - Vr_sdh * fa / Kfa_sdh) / (1 + suc / Ksuc_sdh + fa / Kfa_sdh)
- Function_for_FUM(Kfa_fum, Kmal_fum, Vf_fum, Vr_fum, fa, mal, Vm, k) = k * Vm * (Vf_fum * fa / Kfa_fum - Vr_fum * mal / Kmal_fum) / (1 + fa / Kfa_fum + mal / Kmal_fum)
- Function_for_MDH(Kmal_mdh, Koaa_mdh, Vf_mdh, Vr_mdh, mal, oaa, Vm, k) = k * Vm * (Vf_mdh * mal / Kmal_mdh - Vr_mdh * oaa / Koaa_mdh) / (1 + mal / Kmal_mdh + oaa / Koaa_mdh)
- Function_for_ACN(Kcit_acn, Kicit_acn, Vf_acn, Vr_acn, cit, icit, Vm, k) = k * Vm * (Vf_acn * cit / Kcit_acn - Vr_acn * icit / Kicit_acn) / (1 + cit / Kcit_acn + icit / Kicit_acn)
- Function_for_ICD(Kakg_icd, Kicit_icd, Vf_icd, Vr_icd, akg, icit, Vm, k) = k * Vm * (Vf_icd * icit / Kicit_icd - Vr_icd * akg / Kakg_icd) / (1 + icit / Kicit_icd + akg / Kakg_icd)
- Transport_Michaelis_Menten(k, V, substrate, Km) = k * V * substrate / (Km + substrate)
- Function_for_aldolase(Vf, f16bp, Kf16bp, dhap, gap, Keq, Kdhap, Kgap, k) = k * Vf * f16bp / Kf16bp * (1 - dhap * gap / (Keq * f16bp)) / (1 + dhap / Kdhap + f16bp / Kf16bp + gap / Kgap + dhap * gap / (Kdhap * Kgap))
- Uni_Bi_generalised_Hill_s_equation(Vf, substrate, Ks, product1, product2, Keq, Kp2, Kp1, k) = k * Vf * substrate / Ks * (1 - product1 * product2 / (substrate * Keq)) / (1 + substrate / Ks + product1 / Kp1 + product2 / Kp2 + product1 * product2 / (Kp1 * Kp2))
- Passive_defusion(V, S, P) = V * (S - P)
- Rate_Law_for_22__EC_1_2_1_104_PDH(V, substrate, Km, inhibitor, Ki, k) = k * V * substrate / ((Km + substrate) * (1 + inhibitor / Ki))
- function_for_glucose_transport(VmGLT, KmGLTGLCo, GLCo, GLCi, KeqGLT, KmGLTGLCi) = VmGLT / KmGLTGLCo * (GLCo - GLCi / KeqGLT) / (1 + GLCo / KmGLTGLCo + GLCi / KmGLTGLCi + 0.91 * GLCo * GLCi / (KmGLTGLCo * KmGLTGLCi))

Parameters
_07__EC_1_2_1_12_Gra3PDH_k (07. EC 1.2.1.12 Gra3PDH_k) = 1; _07__EC_1_2_1_12_Gra3PDH_Vf (07. EC 1.2.1.12 Gra3PDH_Vf) = 301.853; _08__EC_2_7_2_3_PGK_k (08. EC 2.7.2.3 PGK_k) = 1; _08__EC_2_7_2_3_PGK_Vf (08. EC 2.7.2.3 PGK_Vf) = 4576.27; _09__EC_5_4_2_12_PGM_k (09. EC 5.4.2.12 PGM_k) = 1; _09__EC_5_4_2_12_PGM_Vf (09. EC 5.4.2.12 PGM_Vf) = 11.4969; _10__EC_4_2_1_11_ENO_k (10. EC 4.2.1.11 ENO_k) = 1; _10__EC_4_2_1_11_ENO_Vf (10. EC 4.2.1.11 ENO_Vf) = 4881.49; _11__EC_2_7_1_40_PYK_k (11. EC 2.7.1.40 PYK_k) = 1; _11__EC_2_7_1_40_PYK_Vf (11. EC 2.7.1.40 PYK_Vf) = 17228.5; _22__EC_1_2_1_104_PDH_V (22. EC 1.2.1.104 PDH_V) = 1.06372e-06; _03__EC_5_3_1_9_PGI_k (03. EC 5.3.1.9 PGI_k) = 1
_03__EC_5_3_1_9_PGI_Vf (03. EC 5.3.1.9 PGI_Vf) = 4333.26; _02__EC_2_7_1_1_HK_k (02. EC 2.7.1.1 HK_k) = 1; _02__EC_2_7_1_1_HK_Vf (02. EC 2.7.1.1 HK_Vf) = 5147.9; _04__EC_2_7_1_11_PFK_k (04. EC 2.7.1.11 PFK_k) = 1; _04__EC_2_7_1_11_PFK_Vf (04. EC 2.7.1.11 PFK_Vf) = 2977.04; _06__EC_5_3_1_1_TPI_k (06. EC 5.3.1.1 TPI_k) = 1; _06__EC_5_3_1_1_TPI_Vf (06. EC 5.3.1.1 TPI_Vf) = 9424.48; _31__EC_1_1_1_37__MDE_k (31. EC 1.1.1.37  MDE_k) = 1; _34__EC_1_1_1_37_MDE_cytosol_Vm (34. EC 1.1.1.37 MDE cytosol_Vm) = 32.866; _14__EC_2_7_1_30_GK_k (14. EC 2.7.1.30 GK_k) = 1; _14__EC_2_7_1_30_GK_Vf (14. EC 2.7.1.30 GK_Vf) = 803.828; _25__EC_4_2_1_3_ACO_k (25. EC 4.2.1.3 ACO_k) = 1
_25__EC_4_2_1_3_ACO_Vm (25. EC 4.2.1.3 ACO_Vm) = 374.083; _35__EC_1_1_1_40_ME_k (35. EC 1.1.1.40 ME_k) = 1; _35__EC_1_1_1_40_ME_Vf (35. EC 1.1.1.40 ME_Vf) = 4596.66; _17__EC_1_1_1_2_ADH_k (17. EC 1.1.1.2 ADH_k) = 1; _17__EC_1_1_1_2_ADH_Vf (17. EC 1.1.1.2 ADH_Vf) = 2620.76; _05__EC_4_1_2_13_ALD_k (05. EC 4.1.2.13 ALD_k) = 1; _05__EC_4_1_2_13_ALD_Vf (05. EC 4.1.2.13 ALD_Vf) = 395.726; _27__EC_1_2_4_2_OGDH_k (27. EC 1.2.4.2 OGDH_k) = 1; _27__EC_1_2_4_2_OGDH_Vm (27. EC 1.2.4.2 OGDH_Vm) = 35.7462; _23__EC_6_4_1_1_PYC_k (23. EC 6.4.1.1 PYC_k) = 1; _23__EC_6_4_1_1_PYC_Vf (23. EC 6.4.1.1 PYC_Vf) = 912.784; _20__EC_6_2_1_1_AcA_LIG_k (20. EC 6.2.1.1 AcA LIG_k) = 1
_20__EC_6_2_1_1_AcA_LIG_Vf (20. EC 6.2.1.1 AcA LIG_Vf) = 43603.4; _24__EC_2_3_3_1_CS_k (24. EC 2.3.3.1 CS_k) = 1; _24__EC_2_3_3_1_CS_Vm (24. EC 2.3.3.1 CS_Vm) = 3338.25; _26__EC_1_1_1_41_IDE_k (26. EC 1.1.1.41 IDE_k) = 1; _26__EC_1_1_1_41_IDE_Vm (26. EC 1.1.1.41 IDE_Vm) = 305.949; _34__EC_1_1_1_37_MDE_cytosol_k (34. EC 1.1.1.37 MDE cytosol_k) = 1; _29__EC_1_3_5_1_SDE_k (29. EC 1.3.5.1 SDE_k) = 1; _29__EC_1_3_5_1_SDE_Vm (29. EC 1.3.5.1 SDE_Vm) = 649.833; _28__EC_6_2_1_5_SS_Vm (28. EC 6.2.1.5 SS_Vm) = 2069.77; _19__EC_1_2_1_5_ALDH_k (19. EC 1.2.1.5 ALDH_k) = 1; _19__EC_1_2_1_5_ALDH_Vf (19. EC 1.2.1.5 ALDH_Vf) = 15235.4; _15__EC_1_1_5_3_GPD_k (15. EC 1.1.5.3 GPD_k) = 1
_15__EC_1_1_5_3_GPD_Vf (15. EC 1.1.5.3 GPD_Vf) = 327.332; _18__Acetladehyde_transport_V (18. Acetladehyde transport_V) = 3961.59; _01__Glucose_transport_VmGLT (01. Glucose transport_VmGLT) = 3.66257; _21__Pyruvate_transport_V (21. Pyruvate transport_V) = 152.671; _13__Glycerol_transport_Vf (13. Glycerol transport_Vf) = 2.4617; _32__Citrate_transport_V (32. Citrate transport_V) = 200.782; _33__EC_2_3_3_8_ACL_k (33. EC 2.3.3.8 ACL_k) = 1; _33__EC_2_3_3_8_ACL_Vf (33. EC 2.3.3.8 ACL_Vf) = 48.0346; _30__EC_4_2_1_2_FUH_k (30. EC 4.2.1.2 FUH_k) = 1; _30__EC_4_2_1_2_FUH_Vm (30. EC 4.2.1.2 FUH_Vm) = 10259.2; ModelValue_0 (Initial for aa02HK) = 3.94221e+06; ModelValue_1 (Initial for aa03PGI) = 960250
ModelValue_2 (Initial for aa04PFK) = 1.58829e+06; ModelValue_10 (Initial for aa05ALD) = 811804; ModelValue_3 (Initial for aa06TPI) = 163065; ModelValue_4 (Initial for aa07Gra3PDH) = 85898.7; ModelValue_5 (Initial for aa08PGK) = 380746; ModelValue_6 (Initial for aa09PGM) = 3455.83; ModelValue_7 (Initial for aa10ENO) = 1.64093e+06; ModelValue_8 (Initial for aa11PYK) = 2.28697e+06; ModelValue_28 (Initial for aa14GK) = 4931.24; ModelValue_29 (Initial for aa15GPD) = 295483; ModelValue_25 (Initial for aa17ADH) = 2.06978e+06; ModelValue_27 (Initial for aa19ALDH) = 4.27415e+08
ModelValue_26 (Initial for aa20AcA LIG) = 4.20936e+07; ModelValue_9 (Initial for aa22PDH) = 0.00131495; ModelValue_19 (Initial for aa23PYC) = 8.80158e+06; ModelValue_15 (Initial for aa24CS) = 369005; ModelValue_11 (Initial for aa25ACO) = 3.29475e+06; ModelValue_12 (Initial for aa26IDE) = 446074; ModelValue_13 (Initial for aa27OGDH) = 72493.3; ModelValue_14 (Initial for aa28SS) = 203270; ModelValue_16 (Initial for aa29SDE) = 114993; ModelValue_17 (Initial for aa30FUH) = 261435; ModelValue_18 (Initial for aa31MDE) = 1060.6; ModelValue_20 (Initial for aa33ACL) = 1.32215e+06
ModelValue_22 (Initial for aa34MDEcytosol) = 1197.15; ModelValue_21 (Initial for aa35ME) = 223147

Initial assignments
- ModelValue_0 = aa02HK
- ModelValue_1 = aa03PGI
- ModelValue_2 = aa04PFK
- ModelValue_10 = aa05ALD
- ModelValue_3 = aa06TPI
- ModelValue_4 = aa07Gra3PDH
- ModelValue_5 = aa08PGK
- ModelValue_6 = aa09PGM
- ModelValue_7 = aa10ENO
- ModelValue_8 = aa11PYK
- ModelValue_28 = aa14GK
- ModelValue_29 = aa15GPD
- ModelValue_25 = aa17ADH
- ModelValue_27 = aa19ALDH
- ModelValue_26 = aa20AcA_LIG
- ModelValue_9 = aa22PDH
- ModelValue_19 = aa23PYC
- ModelValue_15 = aa24CS
- ModelValue_11 = aa25ACO
- ModelValue_12 = aa26IDE
- ModelValue_13 = aa27OGDH
- ModelValue_14 = aa28SS
- ModelValue_16 = aa29SDE
- ModelValue_17 = aa30FUH
- ModelValue_18 = aa31MDE
- ModelValue_20 = aa33ACL
- ModelValue_22 = aa34MDEcytosol
- ModelValue_21 = aa35ME